A KEGG ortholog group

This ortholog is disintegrin and metalloproteinase domain-containing protein 3.
KEGG ortholog K27949
Symbol: ADAM3
